Reaction: stachyose + H2O = Beta-D-fructose + Manninotriose
Not balanced or not checked.
Compounds:
- stachyose (MNXM729340; chebi:17164), C24H42O21, charge 0, SMILES OC[C@H]1O[C@H](OC[C@H]2O[C@H](OC[C@H]3O[C@H](O[C@]4(CO)O[C@H](CO)[C@@H](O)[C@@H]4O)[C@H](O)[C@@H](O)[C@@H]3O)[C@H](O)[C@@H](O)[C@H]2O)[C@H](O)[C@@H](O)[C@H]1O
- H2O (WATER; mnx:WATER), H2O, charge 0, SMILES [H]O[H]
- Beta-D-fructose (MNXM729618; biggM:fru_B)
- Manninotriose (MNXM738828; biggM:mnt)

The same reaction in each source database:
- BiGG: Beta-D-fructose + Manninotriose = H2O H2O + Stachyose

Names: Stachyose fructohydrolase

Source identifiers: BiGG SFH
MetaNetX MNXR104358
